Curated chemical-gene interactions, Comparative Toxicogenomics Database
Organism: Rattus norvegicus

Interactions in context:
- the compound inhibits the reaction [Adenine results in increased expression of ACTA2 mRNA] (PMID 28866419)
- the compound inhibits the reaction [Adenine results in decreased expression of CDH1 protein] (PMID 28866419)
- the compound inhibits the reaction [Adenine results in increased expression of CTNNB1 protein] (PMID 28866419)
- the compound inhibits the reaction [Adenine results in increased expression of FN1 protein] (PMID 28866419)
- the compound inhibits the reaction [Adenine results in increased expression of RELA mRNA] (PMID 28866419)
- the compound inhibits the reaction [Adenine results in increased expression of SPP1 mRNA] (PMID 28866419)
- the compound inhibits the reaction [Adenine results in increased expression of TGFB1 mRNA] (PMID 28866419)
- the compound inhibits the reaction [Adenine results in increased expression of TNF mRNA] (PMID 28866419)

Effects on cell and tissue processes:
- the compound inhibits the reaction [Adenine results in increased leukocyte migration involved in inflammatory response], in Kidney (PMID 28866419)

Compound: Erhuang formula (MeSH C000627437)
